Caption: MAP kinase signaling via Raf-1 and B-Raf. In the most well studied pathway for Raf-1 activation (left pathway), growth factor receptors, via the adapter protein Grb2, activate the guanine nucleotide exchange factor Sos and in turn the small GTP-binding protein, Ras; recruitment of Raf-1 to the plasma membrane by Ras leads to its activation. This pathway also is activated by Ca2+ influx in PC12 cells and cortical neurons (). PKC also activates this pathway, although it is unclear whether it activates Raf-1 directly or acts indirectly via Ras. Activation of this Raf-1-dependent pathway by either growth factor receptors or PKC is regulated negatively by PKA. One mechanism by which PKA exerts its effect is via phosphorylation of Ser43 in Raf-1, which impairs its interaction with Ras, preventing its activation. In addition, PKA directly inhibits Raf-1 activity by the phosphorylation of its catalytic domain. The cAMP cascade also can activate p42 MAPK and p44 MAPK in PC12 cells and other cell types, but it has been demonstrated that, even in these cells, its effect on Raf-1 is inhibitory. The capacity for the cyclic AMP cascade to stimulate MAP kinase activity (right pathway) correlates with the expression of a tissue-specific Raf isoform, B-Raf. B-Raf does not contain the Raf-1 Ser43 phosphorylation site, suggesting one reason why it may be resistant to inhibition by PKA. B-Raf expression, however, is not sufficient to confer the potential for PKA-stimulated p42 MAPK and p44 MAPK activation; the small GTP-binding protein, Rap-1, is required also. Rap-1 is a Ras homolog that, like Ras, can activate B-Raf. PKA phosphorylates Rap-1 at Ser179 and leads to its activation. Thus, in cells expressing Rap-1 and B-Raf, PKA leads to the activation of MEK and its substrate MAP kinases via a pathway independent of Ras and Raf-1.
Paper: The Mitogen-Activated Protein Kinase Cascade Couples PKA and PKC to cAMP Response Element Binding Protein Phosphorylation in Area CA1 of Hippocampus. Erik D. Roberson, et al. J Neurosci. 1999 Jun 1;19(11):4337-4348. PMC6782591, F1
Pathway figure: MAP kinase signaling via Raf-1 and B-Raf
